Reaction: beta-D-Glucuronosyl-(1->4)-N-acetyl-alpha-D-glucosaminylproteoglycan + UDP-N-acetyl-alpha-D-glucosamine + Heparan-glucuronate-terminal = UDP + N-Acetyl-alpha-D-glucosaminyl-(1->4)-beta-D-glucuronosyl-(1->4)-N-acetyl-alpha-D-glucosaminylproteoglycan + N-acetyl-alpha-D-glucosaminide-[heparan sulfate]
Not balanced or not checked.
Compounds:
- beta-D-Glucuronosyl-(1->4)-N-acetyl-alpha-D-glucosaminylproteoglycan (MNXM10802; chebi:79979), C14H22NO12*, charge 0, SMILES [*]O[C@H]1O[C@H](CO)[C@@H](O[C@@H]2O[C@H](C(=O)O)[C@@H](O)[C@H](O)[C@H]2O)[C@H](O)[C@H]1NC(C)=O
- UDP-N-acetyl-alpha-D-glucosamine (MNXM1104529; chebi:57705), C17H25N3O17P2, charge -2, SMILES CC(=O)N[C@H]1[C@@H](OP(=O)([O-])OP(=O)([O-])OC[C@H]2O[C@@H](N3C=CC(=O)NC3=O)[C@H](O)[C@@H]2O)O[C@H](CO)[C@@H](O)[C@@H]1O
- Heparan-glucuronate-terminal (MNXM526216; seedM:cpd27236), C7H10O6*, charge -1, SMILES [*]O[C@H]1O[C@H](C(=O)[O-])[C@@H](O)[C@H](O)[C@H]1C
- UDP (MNXM1102128; chebi:58223), C9H11N2O12P2, charge -3, SMILES O=C1C=CN([C@@H]2O[C@H](COP(=O)([O-])OP(=O)([O-])[O-])[C@@H](O)[C@H]2O)C(=O)N1
- N-Acetyl-alpha-D-glucosaminyl-(1->4)-beta-D-glucuronosyl-(1->4)-N-acetyl-alpha-D-glucosaminylproteoglycan (MNXM12342; chebi:79980), C22H35N2O17*, charge 0, SMILES [*]O[C@H]1O[C@H](CO)[C@@H](O[C@@H]2O[C@H](C(=O)O)[C@@H](O[C@H]3O[C@H](CO)[C@@H](O)[C@H](O)[C@H]3NC(C)=O)[C@H](O)[C@H]2O)[C@H](O)[C@H]1NC(C)=O
- N-acetyl-alpha-D-glucosaminide-[heparan sulfate] (MNXM167900; metacycM:Heparan-NAc-glucosaminide), C8H14NO6*, charge 0, SMILES [*]O[C@H]1O[C@H](CO)[C@@H](O)[C@H](O)[C@H]1NC(C)=O

The same reaction in each source database:
- ModelSEED: UDP-N-acetylglucosamine + beta-D-Glucuronosyl-(1->4)-N-acetyl-alpha-D-glucosaminylproteoglycan + Heparan-glucuronate-terminal = UDP + N-Acetyl-alpha-D-glucosaminyl-(1->4)-beta-D-glucuronosyl-(1->4)-N- acetyl-alpha-D-glucosaminylproteoglycan + Heparan-NAc-glucosaminide

Names: alpha-N-acetylglucosaminyltransferase II glucuronyl-N-; 2.4.1.224-RXN.e; Glucuronosyl-N-acetylglucosaminyl-proteoglycan 4-alpha-N- acetylglucosaminyltransferase; acetylglucosaminylproteoglycan alpha-1,4-N-acetylglucosaminyltransferase; glucuronosyl-N-acetylglucosaminyl-proteoglycan 4-alpha-N-acetylglucosaminyltransferase
EC numbers: 2.4.1.224 (glucuronosyl-N-acetylglucosaminyl-proteoglycan 4-alpha-N-acetylglucosaminyltransferase)
Source identifiers: ModelSEED rxn27516
MetaNetX MNXR178078
